12-hydroxydihydrochelirubine 12-O-methyltransferase
Rhea reaction RHEA:21092

Enzyme classification: EC 2.1.1.120, 12-hydroxydihydrochelirubine 12-O-methyltransferase
Equation: 12-hydroxydihydrochelirubine + S-adenosyl-L-methionine = dihydromacarpine + S-adenosyl-L-homocysteine + H(+)
Left side:
- 12-hydroxydihydrochelirubine: CHEBI:15716; formula C21H17NO6, charge 0; SMILES COc1cc2c(c3c1-c1cc(O)c4cc5c(cc4c1N(C)C3)OCO5)OCO2
- S-adenosyl-L-methionine [S-adenosyl-L-methionine zwitterion]: CHEBI:59789; formula C15H23N6O5S, charge 1; SMILES C[S+](CC[C@H]([NH3+])C(=O)[O-])C[C@H]1O[C@@H](n2cnc3c(N)ncnc32)[C@H](O)[C@@H]1O
Right side:
- dihydromacarpine: CHEBI:18029; formula C22H19NO6, charge 0; SMILES COc1cc2c(c3c1-c1cc(OC)c4cc5c(cc4c1N(C)C3)OCO5)OCO2
- S-adenosyl-L-homocysteine [S-adenosyl-L-homocysteine zwitterion]: CHEBI:57856; formula C14H20N6O5S, charge 0; SMILES Nc1ncnc2c1ncn2[C@@H]1O[C@H](CSCC[C@H]([NH3+])C(=O)[O-])[C@@H](O)[C@H]1O
- H(+) [hydron]: CHEBI:15378; formula H, charge 1; SMILES [H+]
Reaction SMILES (left to right): COC1=CC2=C(OCO2)C2=C1C1=C(C3=CC4=C(C=C3C(O)=C1)OCO4)N(C)C2.C[S+](CC[C@H]([NH3+])C(=O)[O-])C[C@H]1O[C@@H](N2C=NC3=C2N=CN=C3N)[C@H](O)[C@@H]1O>>CO/C1=C/C2=C(\C3=CC4=C(C=C31)OCO4)N(C)CC1=C2/C(OC)=C\C2=C1OCO2.NC1=NC=NC2=C1N=CN2[C@@H]1O[C@H](CSCC[C@H]([NH3+])C(=O)[O-])[C@@H](O)[C@H]1O.[H+]
Status: approved, chemically balanced.
Gene Ontology function: GO:0030780 12-hydroxydihydrochelirubine 12-O-methyltransferase activity
Cross-references: MetaCyc 2.1.1.120-RXN; KEGG R04705
Comment: Published in: Kammerer, L., De-Eknamkul, W. and Zenk, M.H. Enzymic 12-hydroxylation and 12-O-methylation of dihydrochelirubine in dihydromacarpine formation by Thalictrum bulgaricum. Phytochemistry 36 (1994) 1409–1416.
